Pathway: pyridoxal 5'-phosphate salvage
Organism: Nitrobacter hamburgensis (strain DSM 10229 / NCIMB 13809 / X14)

Class: Cofactor metabolism

Sub-pathway: pyridoxal 5'-phosphate from pyridoxamine 5'-phosphate
Step 1 of 1: Pyridoxine/pyridoxamine 5'-phosphate oxidase, gene pdxH (Nham_0765), UniProt Q1QQ51, EC 1.4.3.5
  pyridoxamine 5'-phosphate + O2 + H2O = pyridoxal 5'-phosphate + H2O2 + NH4(+) [RHEA:15817]
  pyridoxine 5'-phosphate + O2 = pyridoxal 5'-phosphate + H2O2 [RHEA:15149]
  Cofactors: FMN
  Function: Catalyzes the oxidation of either pyridoxine 5'-phosphate (PNP) or pyridoxamine 5'-phosphate (PMP) into pyridoxal 5'-phosphate (PLP).
  Evidence for the pathway: by sequence model

Sub-pathway: pyridoxal 5'-phosphate from pyridoxine 5'-phosphate
Step 1 of 1: Pyridoxine/pyridoxamine 5'-phosphate oxidase, gene pdxH (Nham_0765), UniProt Q1QQ51, EC 1.4.3.5
  pyridoxamine 5'-phosphate + O2 + H2O = pyridoxal 5'-phosphate + H2O2 + NH4(+) [RHEA:15817]
  pyridoxine 5'-phosphate + O2 = pyridoxal 5'-phosphate + H2O2 [RHEA:15149]
  Cofactors: FMN
  Evidence for the pathway: by sequence model
